Organism: Homo sapiens

Regulation collected from pathway and interaction resources:
MAP3K3 (Mitogen-activated protein kinase kinase kinase 3) acts on [this gene product] [PhosphoPoint, SPIKE; PMID 14743216, 17145710]
FBXO25 (F-box only protein 25) inhibits [this gene product] [SIGNOR; PMID 25419709]
GZMB (Granzyme B) inhibits [this gene product] [SPIKE; PMID 20388708]
HTRA2 (Serine protease HTRA2, mitochondrial) inhibits [this gene product] [ACSN, Cui2007, Wang; PMID 15371414]
PRKCD (Protein kinase C delta type) inhibits [this gene product] [PhosphoSite, SIGNOR; PMID 25419709]
Signalling regulators without a cited paper, each activates [this gene product]: CASP3, PLN [Wang]
Signalling regulators without a cited paper, each acts on [this gene product]: PRKCZ [PhosphoPoint]
NFKB1 complex induces transcription of [this gene product] [ExTRI, TRRUST; PMID 19679660]
NFKB1 (Nuclear factor NF-kappa-B p105 subunit) induces transcription of [this gene product] [TRRUST, DoRothEA confidence D; PMID 19679660]
NFKB1+NFKB2 complex induces transcription of [this gene product] [ExTRI, TRRUST; PMID 19679660]
NFKB1+REL complex induces transcription of [this gene product] [ExTRI, TRRUST; PMID 19679660]
NFKB1+RELA complex induces transcription of [this gene product] [ExTRI, TRRUST; PMID 19679660]
NFKB1+RELB complex induces transcription of [this gene product] [ExTRI, TRRUST; PMID 19679660]
NFKB2 complex induces transcription of [this gene product] [ExTRI, TRRUST; PMID 19679660]
NFKB2+REL complex induces transcription of [this gene product] [ExTRI, TRRUST; PMID 19679660]
NFKB2+RELA complex induces transcription of [this gene product] [ExTRI, TRRUST; PMID 19679660]
NFKB2+RELB complex induces transcription of [this gene product] [ExTRI, TRRUST; PMID 19679660]
REL complex induces transcription of [this gene product] [ExTRI, TRRUST; PMID 19679660]
RELA complex induces transcription of [this gene product] [ExTRI, TRRUST; PMID 19679660]
RELA+RELB complex induces transcription of [this gene product] [ExTRI, TRRUST; PMID 19679660]
RELB complex induces transcription of [this gene product] [ExTRI, TRRUST; PMID 19679660]
REL+RELA complex induces transcription of [this gene product] [ExTRI, TRRUST; PMID 19679660]
REL+RELB complex induces transcription of [this gene product] [ExTRI, TRRUST; PMID 19679660]
Phosphorylation at Ser210 by PRKCD [PhosphoSite, SIGNOR; PMID 25419709]
Binding partners, no direction known: CFTR [HINT, SPIKE; PMID 17110338, 26618866, 17145710]; CTTN [Adhesome, HPRD; PMID 15159385]; DGKD [HPRD, SPIKE; PMID 16169070]; EIF3F [HPRD, SPIKE; PMID 16189514]; IL1A [HINT, HPRD, InnateDB, IntAct, Lit-BM-17, SPIKE; PMID 11554782, 16971486, 25416956, 16189514]; PKD2 [HPRD, TRIP; PMID 10760273]; SAV1 [HINT, IntAct; PMID 21567072, 22570112]; YWHAQ [HPRD, MPPI, SPIKE; PMID 9058808, 16713569]

Intercellular roles and location: intracellular, intracellular intercellular related, plasma membrane

Target: HAX1
Identifier: O00165
Protein name: HCLS1-associated protein X-1